MNXR171964: reaction in the MetaNetX namespace

Reaction: 1-octadecanoyl-2-(15-hydroperoxy-5Z,8Z,11Z,13E-eicosatetraenoyl)-sn-glycero-3-phospho-(1D-myo-inositol) = 1-octadecanoyl-2-(5Z,8Z,11Z,14Z-eicosatetraenoyl)-sn-glycero-3-phospho-(1D-myo-inositol) + O2
Mass and charge balanced.

The same reaction in each source database:
- Rhea 63272: 1-octadecanoyl-2-(5Z,8Z,11Z,14Z-eicosatetraenoyl)-sn-glycero-3-phospho-(1D-myo-inositol) + O2 = 1-octadecanoyl-2-(15-hydroperoxy-5Z,8Z,11Z,13E-eicosatetraenoyl)-sn-glycero-3-phospho-(1D-myo-inositol)
